SpeD, Cytochrome P450 (MITE MITE0000486; genpept WGH00047.1)

Cofactors: Heme, Fe
P450 enzyme SpeD act as oxidase to convert indole to indolin-2-one during speradine biosynthesis

Reaction 1: oxidation. indole C-2 oxidation of cyclopiazonic acid during speradine biosynthesis
  C/C(O)=C1\C(=O)C2C3c4c[nH]c5cccc(c45)CC3C(C)(C)N2C1=O => CC(O)=C1C(=O)C2C3C4C(=O)Nc5cccc(c54)CC3C(C)(C)N2C1=O [intermediate]
  reaction SMARTS: [#6:1]-[#6:2](=[#6:4]1-[#6:24](=[#8:25])-[#7:23]2-[#6:7](-[#6:8]3-[#6:19](-[#6:20]-2(-[#6:22])-[#6:21])-[#6:18]-[#6:16]2:[#6:17]4:[#6:12](:[#6:13]:[#6:14]:[#6:15]:2):[#7:11]:[#6:10]:[#6:9]-3:4)-[#6:5]-1=[#8:6])-[#8:3]>>[#6:1]-[#6:2](=[#6:4]1-[#6:24](=[#8:25])-[#7:23]2-[#6:7](-[#6:8]3-[#6:19](-[#6:20]-2(-[#6:21])-[#6:22])-[#6:18]-[#6:16]2:[#6:17]4:[#6:12](:[#6:13]:[#6:14]:[#6:15]:2)-[#7:11]-[#6:10](=[#8])-[#6:9]-3-4)-[#6:5]-1=[#8:6])-[#8:3]
  evidence: Heterologous expression; doi:10.1021/acs.jnatprod.3c00155

References: doi:10.1021/acs.jnatprod.3c00155